3,3'-diiodothyronine (Homo sapiens): relations recorded in Comparative Toxicogenomics Database

3,3'-diiodothyronine is produced from Triiodothyronine, Reverse.